IV3(Galb1-3Gal)a-Gg4-Cer
KEGG glycan G04633
Also called: (Gal)4 (GalNAc)1 (Glc)1 (Neu5Ac)1 (Cer)1

Properties
  Mass: 1305.2 (Cer)
  Composition: (Gal)4 (GalNAc)1 (Glc)1 (Neu5Ac)1 (Cer)1

Cross-references
  CCSD
  GlyTouCan: G29440JS
  JCGGDB: JCGG-STR031078
